Curated chemical-gene interactions, Comparative Toxicogenomics Database
Organism: Microgadus tomcod

Interactions in context:
- 3,4,5,3',4'-pentachlorobiphenyl promotes the reaction [the compound results in increased activity of CYP1A1 protein] (PMID 16749683)

Compound: decabromobiphenyl ether (MeSH C010902)
